One subsystem of OptFlux repository model iCyc792, a genome-scale metabolic model of an organism that the file does not name: 1 reaction and 1 gene.
The model file names no subsystems; reactions are grouped by the subsystem or pathway that their identifiers have in BiGG, VMH, KEGG or MetaCyc, so a group may be only a fragment of its pathway.

reaction | equation | compartment | EC | gene rule | PMID
UDP-N-acetyl-D-mannosamine:N-acetyl-beta-D- | UDP-N-acetyl-D-mannosamine + Undecaprenyl diphospho N-acetyl-glucosamine <=> UDP + N-Acetyl-beta-D-mannosaminyl-1,4-N-acetyl-D- glucosaminyldiphosphoundecaprenol | cytosol | 2.4.1.187 | PCC7424_1891 | -

Subsystem: poly(ribitol phosphate) wall teichoic acid biosynthesis I (B. subtilis)